Relations of Homo sapiens TMEM216 in Comparative Toxicogenomics Database, through Pathway Commons
Pathway Commons computed the links between genes from records about chemicals. Many just mean that two genes share a chemical or a treatment in the cited papers.

TMEM216 has its expression controlled by PPARA [PMID 19710929].
TMEM216 has its state changed by AQP7 [PMID 11972053, 32406909]; AQP9 [PMID 11972053, 19341753, 32406909]; AS3MT [PMID 28537708, 32406909]; CTSL [PMID 23968587, 32406909]; GSTO1 [PMID 16930657, 32406909]; PNP [PMID 12928150, 19248796, 32406909]; SLCO1B1 [PMID 16479312, 32406909].
TMEM216 is affected by N(alpha)-methyl-L-tryptophan [PMID 31054353]; Resveratrol [PMID 23557933]; all-trans-retinoic acid [PMID 33167477]; arsenite(3-) [PMID 32406909]; atrazine [PMID 22378314]; benzo[a]pyrene [PMID 27901495]; cobalt dichloride [PMID 19320972]; copper(II) sulfate [PMID 19549813]; ozone [PMID 35430440]; pirinixic acid [PMID 19710929]; valproic acid [PMID 23179753, 25979313].
TMEM216 is in a complex with G3BP1.